DDIAS protects single-stranded DNA in response to DNA damage (Human).
GO-CAM causal activity model. Organism: Homo sapiens.
Gene products: CDK1, DDIAS, DNA2, PLK1, TOPBP1

Steps, upstream to downstream:
1. cyclin-dependent protein serine/threonine kinase activity, enabled by CDK1 [PMID 42636811]
   happens during: mitotic M phase [PMID 42636811]
   input: DDIAS [PMID 42636811]
   part of: DNA damage response [PMID 42636811]
   provides input for step 2 (PLK1 protein serine/threonine kinase activity) [PMID 42636811]

2. protein serine/threonine kinase activity, enabled by PLK1 [PMID 42636811]
   happens during: mitotic M phase [PMID 42636811]
   input: DDIAS [PMID 42636811]
   part of: DNA damage response [PMID 42636811]
   provides input for step 3 (TOPBP1 chromatin-protein adaptor activity) [PMID 42636811]

3. chromatin-protein adaptor activity, enabled by TOPBP1 [PMID 42636809, PMID 42636811]
   happens during: mitotic M phase [PMID 42636809, PMID 42636811]
   input: DDIAS [PMID 42636809, PMID 42636811]
   occurs in: site of DNA damage [PMID 42636809, PMID 42636811]
   part of: DNA protection (part of DNA damage response) [PMID 42636809, PMID 42636811]
   directly positively regulates (+) step 4 (DDIAS single-stranded DNA binding) [PMID 42636811]

4. single-stranded DNA binding, enabled by DDIAS [PMID 42636809, PMID 42636811]
   happens during: mitotic M phase [PMID 42636811]
   occurs in: site of DNA damage [PMID 42636809, PMID 42636811]
   part of: DNA protection (part of DNA damage response) [PMID 42636809, PMID 42636811]
   is causally upstream of, negative effect (-) step 5 (DNA2 nuclease activity) [PMID 42636811]

5. nuclease activity, enabled by DNA2 [PMID 21325134]
   part of: DNA double-strand break processing [PMID 21325134]